ADAM8 (ADAM metallopeptidase domain 8)
Signalling relations curated in SPIKE. Organism: Homo sapiens.

- Interacts with: FSTL3 [PMID 15574124]